Reaction catalysed:
- 2'-hydroxybiphenyl-2-sulfinate + H2O = biphenyl-2-ol + sulfite + H(+)
Rhea reactions: 2'-hydroxybiphenyl-2-sulfinate + H2O = biphenyl-2-ol + sulfite + H(+) (RHEA:12945)
Pathways recorded on its proteins:
- Sulfur metabolism; dibenzothiophene degradation (3)

Swiss-Prot proteins (3 in 3 organisms):
- Rhodococcus erythropolis (Arthrobacter picolinophilus): dszB (P0DW79)
- Rhodococcus erythropolis (strain XP): dszB (Q6WNP2)
- Rhodococcus qingshengii: dszB (P54997)

This is EC 3.13.1.3, 2'-hydroxybiphenyl-2-sulfinate desulfinase.
Other names: 2-(2'-hydroxyphenyl)benzenesulfinate desulfinase; 2-(2-hydroxyphenyl) benzenesulfinate:H2O hydrolase; 2-(2-hydroxyphenyl)benzenesulfinate desulfinase; 2-(2-hydroxyphenyl)benzenesulfinate hydrolase; 2-(2-hydroxyphenyl) benzenesulfinate sulfohydrolase; dibenzothiophene desulfurization enzyme B; HBPSi desulfinase; HPBS desulfinase
Class: Hydrolases (EC 3.-.-.-) > Acting on carbon-sulfur bonds (EC 3.13.-.-) > Acting on carbon-sulfur bonds (EC 3.13.1.-)
Comments:
- The enzyme has a narrow substrate specificity with biphenyl-2-sulfinate being the only other substrate known to date.
- Formerly EC 3.1.2.24.
